Schematic summary of the IL-1B–IL-1 receptor signaling cascades identified in decidualizing human ESCs
IL-1β Inhibits Connexin 43 and Disrupts Decidualization of Human Endometrial Stromal Cells Through ERK1/2 and p38 MAP Kinase. Jie Yu, et al. Endocrinology. 2017 Dec 1;158(12):4270-4285. PMC5711380, Figure 7

Schematic summary of the IL-1β–IL-1 receptor signaling cascades identified in decidualizing human ESCs. Inhibitors are indicated in red ovals, and specific phosphorylation sites are represented by green circles. The dominant inhibitory effect of IL-1β on Cx43 expression (and also on prolactin and VEGF secretion as shown in ) is mediated via the ERK-MAPK signaling pathway, with some contribution from p38 MAPK, as their selective inhibitors (PD and SB203580, respectively) and siRNAs reverse those effects. By contrast, pro-IL-1β auto-upregulation by IL-1β appears to be predominantly mediated via the JNK signaling pathway. Finally, NF-κB, a pathway commonly attributed to the mediation of IL-1β, and mTOR were not major regulators of the action of IL-1β in ESCs.

Possible Homo sapiens genes, matched automatically to the figure's text: MTOR, RELB, NFKB1, IL16
